GEN1
Organism: Homo sapiens
Identifier: Q17RS7
Protein name: Flap endonuclease GEN homolog 1

Regulation collected from pathway and interaction resources:
1. CRBN+CUL4A+DDB1+RBX1 complex inhibits GEN1 [SIGNOR; PMID 31409866]
2. DCAF11 (DDB1- and CUL4-associated factor 11) inhibits GEN1 [SIGNOR; PMID 31409866]
3. AR (Androgen receptor) regulates transcription of GEN1 [HTRIdb; PMID 20610535]
4. E2F4 (Transcription factor E2F4) regulates transcription of GEN1 [ENCODE-proximal, HTRIdb, PAZAR, ReMap, DoRothEA confidence B; PMID 17531812]
5. FOXP3 (Forkhead box protein P3) regulates transcription of GEN1 [HTRIdb; PMID 20554955]

Intercellular roles and location: intracellular